via anaplerotica in Piscirickettsia salmonis
Subsystem of Fuentealb2016 - Genome-scale metabolic reconstruction (iPF215) of Piscirickettsia salmonis LF-89 (BioModels MODEL1610250000), a genome-scale metabolic model of Piscirickettsia salmonis. It holds 2 reactions and 2 genes.

1. (S)-Malate:NADP+ oxidoreductase(oxaloacetate-decarboxylating), EC 1.1.1.40
   NADP + L-Malate → NADPH + CO2 (cpd00011_c0_c) + Pyruvate  (cytoplasm)
   Genes: 0000000.0.peg.551

2. (S)-Malate:NADP+ oxidoreductase(oxaloacetate-decarboxylating), EC 1.1.1.38, 1.1.1.39
   NAD + L-Malate → NADH + CO2 (cpd00011_c0_c) + Pyruvate  (cytoplasm)
   Genes: 0000000.0.peg.967